7-cyano-7-deazaguanine biosynthesis in Escherichia coli (strain SE11)

Class: Purine metabolism

Member: 7-cyano-7-deazaguanine synthase, gene queC (ECSE_0470), UniProt B6HZQ1, EC 6.3.4.20
  7-carboxy-7-carbaguanine + NH4(+) + 2 ATP => 7-cyano-7-carbaguanine + 2 AMP + 2 diphosphate + 2 H(+) [RHEA:27982]
  7-carboxy-7-carbaguanine + ATP + H(+) => 7-carboxyadenylyl-7-carbaguanine + diphosphate [RHEA:85175]
  7-carboxyadenylyl-7-carbaguanine + NH4(+) => 7-amido-7-carbaguanine + AMP + 2 H(+) [RHEA:85179]
  7-amido-7-carbaguanine + ATP => 7-iminomethyladenylyl-7-carbaguanine + diphosphate [RHEA:85183]
  7-iminomethyladenylyl-7-carbaguanine => 7-cyano-7-carbaguanine + AMP + H(+) [RHEA:85187]
  Cofactors: Zn(2+)
  Evidence for the pathway: by sequence model
